Pathway figure: Correlation network diagram of differentially expressed genes (DEGs) and differentially accumulated metabolites (DAMs) in the carotenoid biosynthesis pathway under FR and UVA treatments
Paper: Transcriptomic and Metabolomic Insights into Plant Hormone Modulation and Secondary Metabolite Accumulation in Basil Under Far-Red and Ultraviolet-A Light. Dandan Li, et al. Int J Mol Sci. 2025 Apr;26(8). PMC12027552, F5

Caption: Correlation network diagram of differentially expressed genes (DEGs) and differentially accumulated metabolites (DAMs) in the carotenoid biosynthesis pathway under FR and UVA treatments. CK: The red-to-blue light ratio is maintained at 7:3 (7R3B); FR: 7R3B + far red light; UVA: 7R3B + ultraviolet-A light. Diamonds represent metabolites, and circles represent genes, with the correlation between them shown using straight lines. Positive correlations are represented by orange lines, while negative correlations are represented by green or blue lines, and the larger the absolute value of the correlation coefficient, the darker the color of the lines. The larger the gene or metabolite node, the larger the degree of enrichment. The node color represents the log2 fold change (log2 FC) in the expression difference in differentially expressed genes or metabolites, with colors leaning toward yellow or orange indicating log2 FC > 0, and colors leaning toward green or blue indicating log2 FC < 0
